Kinetic measurements of one enzymatic reaction
Escherichia coli: aldose 1-epimerase (EC 5.1.3.3), galM (P0A9C3). Source: Galactose mutarotase: pH dependence of enzymatic mutarotation (PMID 12693937).
  - forward direction; rate law Michaelis-Menten; pH 7, 27 °C; Km(alpha-D-Glucose) 0.038 ± 0.008 M, kcat 1.9e+04 ± 2000 s^-1, kcat/Km(alpha-D-Glucose) 5e+05 ± 6e+04 M^-1 s^-1
  - forward direction; rate law Michaelis-Menten (pH-dependent); pH 4, 27 °C; kcat 1.9e+04 ± 3000 s^-1, pKa 6, pKa 7.6, K_acid 3.5e-08 ± 7e-09 M, concentration(H+) 3.2e-09 to 0.0001 M, K_acid 1.1e-06 ± 4e-07 M
  - forward direction
Homo sapiens: aldose 1-epimerase (EC 5.1.3.3), GALM (Q96C23). Source: Identification and characterisation of human aldose 1-epimerase (PMID 12753898).
  - forward direction; rate law Michaelis-Menten; recombinant; pH 8, 20 °C; kcat 4900 ± 370 s^-1, concentration(alpha-D-Glucose) 0 to 0.3 M, kcat/Km(alpha-D-Glucose) 9e+04 ± 1.2e+04 M^-1 s^-1, Km(alpha-D-Glucose) 0.054 ± 0.011 M
  - forward direction
Lactococcus lactis subsp. lactis: aldose 1-epimerase (EC 5.1.3.3). Source: Structural and kinetic studies of sugar binding to galactose mutarotase from Lactococcus lactis (PMID 12218067).
  - forward direction; rate law Michaelis-Menten; recombinant; pH 7.6, 25 °C; Km(alpha-D-Glucose) 0.034 ± 0.006 M, kcat 430 ± 32 s^-1, kcat/Km(alpha-D-Glucose) 1.3e+04 M^-1 s^-1

Reaction: alpha-D-Glucose <-> beta-D-Glucose (SABIO-RK)